2-deoxy-D-ribose 1-phosphate degradation in Shewanella sp. (strain W3-18-1)

Class: Carbohydrate degradation

Sub-pathway: D-glyceraldehyde 3-phosphate and acetaldehyde from 2-deoxy-alpha-D-ribose 1-phosphate
Step 1 of 2: Phosphopentomutase, gene deoB (Sputw3181_1191), UniProt A1RH89, EC 5.4.2.7
  2-deoxy-alpha-D-ribose 1-phosphate = 2-deoxy-D-ribose 5-phosphate [RHEA:27658]
  alpha-D-ribose 1-phosphate = D-ribose 5-phosphate [RHEA:18793]
  Cofactors: Mn(2+)
  Location: Cytoplasm
  Evidence for the pathway: by sequence model
Step 2 of 2: Deoxyribose-phosphate aldolase, gene deoC (Sputw3181_1189), UniProt A1RH87, EC 4.1.2.4
  2-deoxy-D-ribose 5-phosphate = D-glyceraldehyde 3-phosphate + acetaldehyde [RHEA:12821]
  Location: Cytoplasm
  Function: Catalyzes a reversible aldol reaction between acetaldehyde and D-glyceraldehyde 3-phosphate to generate 2-deoxy-D-ribose 5-phosphate.
  Evidence for the pathway: by sequence model
